A biochemical reaction

Equation
Dolichol + NADP+ <=> Polyprenol + NADPH + H+

Substrate-product pairs
- Dolichol / Polyprenol (RC00212)

Pathways
- N-Glycan biosynthesis (map00510)
- Metabolic pathways (map01100)

This reaction is ditrans,polycis-dolichol:NADP+ 2,3-oxidoreductase.
KEGG reaction R12299

Enzymes
- polyprenal reductase (EC 1.3.1.94)

Orthologs
- 3-oxo-5-alpha-steroid 4-dehydrogenase 3 / polyprenol reductase (SRD5A3, K12345): human SRD5A3; budding yeast DFG10; Arabidopsis AT1G72590, AT2G16530
